Candidate Homo sapiens genes, from OCR of the figure and alias matching: ATM, STK11, PRKAA1, PRKAA2, PRKAB1, PRKAB2, PRKAG1, PRKAG2, PRKAG3, SETD2, TSC2, MTOR, RPTOR

Caption: ATM regulates mTORC1 activity through AMPK in response to elevated ROS levels. Elevated ROS levels activate ATM, which in turn phosphorylates and activates LKB1 at Thr366, which then phosphorylates and activates AMPK at Thr172 []. AMPK is also activated by IGF-1 [] and the AMPK activator AICAR [] in an ATM-dependent and LKB1-independent manner. AMPK phosphorylates TSC2 at multiple sites, which results in TCS2 activation, and then active TCS2 inhibits mTORC1 activity []. In addition, ATM directly phosphorylates HIF-1α (one of the subunits of HIF-1), which also promotes TSC2 activity and therefore blocks mTORC1 []. Moreover, mTORC1 promotes the expression of HIF-1 [] and, as part of the larger mTOR complex, regulates cellular growth and protein synthesis. Inhibition of mTORC1 activity by TSC2 induces autophagy, a catabolic process that functions as a cellular salvaging pathway during periods of reduced energy supplies within the cell. Autophagy also functions as a tumor suppression pathway by inhibiting cellular growth. Unregulated mTORC1 activity might lead to cancer by promoting excessive cellular growth and cell division. In addition, high levels of mTORC1 activity result in increased ROS production in mitochondria by increasing oxidative metabolism through expression of the mitochondrial transcriptional regulator PGC-1α and other mechanisms [, ]. Therefore, ATM activation by the excess ROS generated by high mTORC1 activity may function as a feedback mechanism to regulate mTORC1 activity.
Paper: The ATM protein kinase and cellular redox signaling: beyond the DNA damage response. Scott Ditch, et al. Trends Biochem Sci. ;37(1):15-22. PMC3259275, F3
Pathway figure: ATM regulates mTORC1 activity through AMPK in response to elevated ROS levels
